Pathway figure: PI3K/AKT/PTEN signaling, which modulate NOXs-derived ROS
Paper: Link between PI3K/AKT/PTEN Pathway and NOX Proteinin Diseases. Atsuko Nakanishi, et al. Aging Dis. 2014 Jun;5(3):203-211. PMC4037312, F3
Automatic matches of the figure's words to Homo sapiens gene names (unchecked): PTEN, TSC2, TSC1, MTOR, CTNNB1

Caption: Schematic representation of PI3K/AKT/PTEN signaling, which modulate NOXs-derived ROS. NOXs sense hypoxia and can help to mediate activation of angiogenic pathway, while maintaining unregulated cell growth and apoptotic cell death. Examples of molecules known to act on the regulatory pathways are shown. Note that some critical pathways have been omitted for clarity.
